Sirtuin
Organism: Homo sapiens
Source: UniProt family, family

Members (7):
1. SIRT1, SIRT2, SIRT3, SIRT4, SIRT5, SIRT6, SIRT7